A KEGG ortholog group

Functional classification:
- KEGG Orthology (KO) > Not Included in Pathway or Brite > Unclassified: metabolism > Enzymes with EC numbers
- Enzymes > 2. Transferases > 2.1  Transferring one-carbon groups > 2.1.1  Methyltransferases > 2.1.1.277  this ortholog

This ortholog is anthranilate O-methyltransferase.
KEGG ortholog K21485
Symbol: AAMT
EC: 2.1.1.277

Genes in model organisms:
- Oryza sativa japonica (Japanese rice): 4330542, 4340627, 4340632, 9269912

References:
- Kollner TG et al. Herbivore-induced SABATH methyltransferases of maize that methylate anthranilic acid using s-adenosyl-L-methionine. Plant Physiol 153:1795-807 (2010) PMID:20519632
